pyriproxyfen
Daphnia magna, Comparative Toxicogenomics Database, MeSH C055613

Pyriproxyfen affects the expression of mRNA:
- ALPHA4GT1, NLAZ (PMID 30884398)

Pyriproxyfen results in increased expression of mRNA:
- LIPG (PMID 30884398)

Interactions in context:
- pyriproxyfen inhibits the reaction [Ecdysterone results in increased expression of ECR mRNA] (PMID 15449346)
- pyriproxyfen inhibits the reaction [Ecdysterone results in increased expression of USP mRNA] (PMID 15449346)

Effects on cell and tissue processes:
- pyriproxyfen results in increased lipid biosynthetic process (PMID 26747981)
- pyriproxyfen results in increased lipid droplet formation (PMID 30884398)
